4,8,12,16,20-pentamethylheptacosanoyl-CoA (cpd33257) in ModelSEED biochemistry

formula C53H96N7O16P3S, charge -4, mass 1212.36; SMILES CCCCCCC[C@H](C)CCC[C@H](C)CCC[C@H](C)CCC[C@H](C)CCC[C@H](C)CCCSCCNC(=O)CCNC(=O)[C@H](O)C(C)(C)COP(=O)([O-])OP(=O)([O-])OC[C@H]1O[C@@H](n2cnc3c(N)ncnc32)[C@H](O)[C@@H]1OP(=O)([O-])[O-]; InChIKey XEQRLCPNMYHQRE-LSJFIEPISA-J

Synonyms: C32-mycoketide-CoA

MetaCyc CPD-18606

Formed in:
- 22 NADPH + 32 H+ + 5 Malonyl-CoA + heptanoyl-CoA => 11 H2O + 22 NADP + 10 CoA + 10 CO2 + 4,8,12,16,20-pentamethylheptacosanoyl-CoA (rxn45026)
Consumed in:
- H2O + 4,8,12,16,20-pentamethylheptacosanoyl-CoA <=> CoA + 4,8,12,16,20-pentamethylheptacosan-1-ol (rxn42715, EC 3.1.2.M2)